EC 5.6.1.1: microtubule-severing ATPase (BRENDA) (part 2 of 3)
Reaction: n ATP + n H2O + a microtubule = n ADP + n phosphate + (n+1) alpha/beta tubulin heterodimers

Protein in Caenorhabditis elegans: studied in [Hartman 1998, McNally 1998, Quarmby 2000, Yang 2003, Srayko 2006, Ribbeck 2006, Lu 2004, Matsushita-Ishiodori 2007, Matsushita-Ishiodori 2009, McNally 2014]; spas-1 (Q8MNV0) [Onitake 2012]; mei-1 (P34808) [Joly 2016]; mei-1 (P34808) (MEI-1) [Nithianantham 2018]
Reaction and mechanism in Caenorhabditis elegans: n ATP + n H2O + a microtubule = n ADP + n phosphate + (n+1) alpha/beta tubulin heterodimers (another member of the AAA-ATPase family, active in splitting microtubules into tubulin dimers in the centrosome) [Hartman 1998, McNally 1998, Quarmby 2000]
Natural substrates and products in Caenorhabditis elegans: ATP + H2O -> ADP + phosphate [Hartman 1998, McNally 1998, Quarmby 2000, Srayko 2006, McNally 2014]; GTP + H2O -> GDP + phosphate [Hartman 1998, McNally 1998, Quarmby 2000]; direct role of microtubule severing in translocation of the meiotic spindle to the cortex [Yang 2003]; ATP + H2O => ADP + phosphate [Matsushita-Ishiodori 2007]; ATP + H2O + microtubule -> ADP + phosphate + alpha/beta tubulin heterodimers (assembly of female meiotic spindles requires MEI-1 and MEI-2, which constitute the microtubule-severing AAA+ ATPase Katanin) [Joly 2016]
Substrates and products in Caenorhabditis elegans: ATP + H2O -> ADP + phosphate [Matsushita-Ishiodori 2009]; ATP + H2O -> ADP + phosphate (microtuble-stimulated) [Onitake 2012]; the enzyme has multiple effects on microtubules in vitro. Purified MEI-1/MEI-2 complexes preferentially sever at intersections between two microtubules and directly bundle microtubules in vitro. These activities promote parallel/antiparallel microtubule organization in meiotic spindles, MEI-1/MEI-2 complexes bundle microtubules and preferentially sever at intersections between two microtubules in vitro [McNally 2014]; ATP + H2O + microtubule -> ADP + phosphate + alpha/beta tubulin heterodimers [Joly 2016, Nithianantham 2018]
Metals and ions in Caenorhabditis elegans: Mg2+ (required) [McNally 2014]
Activators (+) in Caenorhabditis elegans: microtubules (SPAS-1's ATPase activity increases with increasing concentrations of microtubules up to 0.00025 mM and then declines at higher microtubule concentrations. In the presence of 0.00025 mM microtubules, ATPase activity is 7times higher than in the absence of microtubules) [Matsushita-Ishiodori 2009]
Inhibitors (-) in Caenorhabditis elegans: sb26 (mutation in the tbb-2 beta-tubulin gene that partially inhibits MEI-1/MEI-2 activity) [Lu 2004]; in solution, wild-type katanin is in an autoinhibited state in the presence or absence of nucleotide [Nithianantham 2018]
KM in Caenorhabditis elegans: 1.53 mM for ATP (37°C, pH 8.8, Vmax: 115 nmol/microg/min) [Matsushita-Ishiodori 2009]; 1.45 mM for ATP (pH 8.0, 28°C, MEI-1 WT/MEI-2 wild-type enzyme) [Joly 2016]; 2.19 mM for ATP (pH 8.0, 28°C, mutant enzyme MEI-1 K293A/MEI-2) [Joly 2016]; 2.28 mM for ATP (pH 8.0, 28°C, mutant enzyme MEI-1 K293Q/MEI-2) [Joly 2016]; 2.94 mM for ATP (pH 8.0, 28°C, mutant enzyme MEI-1 K239A/MEI-2) [Joly 2016]
Specific activity in Caenorhabditis elegans: 0.07 µmol/min/mg (37°C, pH 8.8) [Matsushita-Ishiodori 2009]
Function in Caenorhabditis elegans: physiological function (SPAS-1 shows microtubule-severing activity when expresses in cultured cells. When alpha/beta tubulin dimer is incubated with SPAS-1, tubulin is pulled down with SPAS-1, suggesting the Caenorhabditis elegans SPAS-1 binds to tubulin) [Matsushita-Ishiodori 2009]; malfunction (rapid inactivation of katanin results in complete loss of ASPM-1 positive spindle poles. Strong loss-of-function mutants assemble apolar intersecting microtubule arrays, whereas weaker mutants assemble bipolar meiotic spindles that are longer than wild-type. Microtubule disassembly in enzyme point mutants, overview. Progressive loss of katanin leads to a progressive loss in the organization of pole-to-pole microtubule bundles, phenotypes) [McNally 2014]; physiological function (katanin maintains meiotic metaphase chromosome alignment and spindle structure in vivo. Assembly of Caenorhabditis elegans female meiotic spindles requires both MEI-1 and MEI-2 subunits of the microtubule-severing ATPase katanin. A linear relationship between in vitro microtubule disassembly rates and in vivo spindle length exists) [McNally 2014]; malfunction (variants show disorganized microtubules that lack focused spindle poles reminiscent of the Katanin loss-of-function phenotype, demonstrating that the microtubule-severing activity is essential for meiotic spindle assembly in Caenorhabditis elegans) [Joly 2016]; physiological function (assembly of female meiotic spindles requires MEI-1 and MEI-2, which constitute the microtubule-severing AAA+ ATPase Katanin) [Joly 2016]
Localisation in Caenorhabditis elegans: cytoskeleton (cytoskeleton at the perinuclear region) [Matsushita-Ishiodori 2007]; soluble (mostly in the soluble fraction after ultracentrifugation) [Matsushita-Ishiodori 2009]; cytoplasm [McNally 2014]; microtubule [McNally 2014]
Source tissue in Caenorhabditis elegans: oocyte [Yang 2003, Ribbeck 2006]
Variants in Caenorhabditis elegans: homozygotic gene disruption mutants, meiotic spindles move to the cortex, but association with cortex is unstable [Yang 2003]; mei-1(null): mutant lacking katanin activity, mei-1(gf): gain-of-function mutant [Srayko 2006]; E278Q (Walker B mutant SPAS-1, abolished ATPase activity) [Matsushita-Ishiodori 2009]; K224R (Walker A mutant SPAS-1, abolished ATPase activity) [Matsushita-Ishiodori 2009]; K257A (exhibits 130% of wild-type ATPase activity) [Matsushita-Ishiodori 2009]; mutational analysis reveals that the conserved exposed, basic amino acid residues in the pore region of stastin as well as the aromatic residue are important for the recognition and severing of microtubules. The conformational change of W251 is detected upon ATP binding by measuring the fluorescence emission spectra of tryptophan. Given that K257 is located close to the corresponding aromatic residue W251, it seems possible that K257 is also involved in a mechanochemical process from conformational change of W251 in microtubule severing [Matsushita-Ishiodori 2009]; K437P/K441P (predicted not to form the C-terminal alpha-helix, microtuble network remains in mutant protein expressing HEK293 cells) [Onitake 2012]; C-terminal deletion mutants: 1-432, 1-435, 1-447, C-terminal alpha-helix is essential for microtuble severing [Onitake 2012]
Subunits in Caenorhabditis elegans: dimer [Hartman 1998, McNally 1998]; dimer (Mei-1 + Mei-2, heterodimer analogous to p60/p80) [Quarmby 2000]; heterodimer [Srayko 2006]; heterodimer (catalytic and non-catalytic domain together form hexameric rings) [Ribbeck 2006]; heterodimer (MEI-1 and MEI-2 are the Caenorhabditis elegans homologs of the p60 (catalytic) and the p80 (localization) subunits) [Lu 2004]; hexamer (SPAS-1 forms a stable hexamer in a concentration-dependent manner. The microtubule binding domain MTBD of SPAS-1 plays a critical role in enrichment of SPAS-1 to microtubules, where SPAS-1 is concentrated above 5 mg/ml and able to form a stable hexamer. Hexamer formation takes place in an ATP-independent manner) [Matsushita-Ishiodori 2009]; monomer (1 * 52000, SDS-PAGE, when low concentrations of SPAS-1 (below 0.55 mg/ml) are analyzed, stable hexamers are not formed, rather it shows a broad elution profile over monomer to hexamer, even in the presence of ATP) [Matsushita-Ishiodori 2009]; homohexamer (SDS-PAGE, gel filtration) [Onitake 2012]; hexamer (MEI-2 subunit stabilizes the MEI-1 hexamer for optimal ATP-dependent microtubule severing) [Joly 2016]; heterotetramer (heterotetramer of KATNAL1/B1 (an ATPase associated with diverse cellular activities) and the regulatory subunit con80. It does not assemble beyond a dimer of heterodimers (heterotetramer), even at concentrations up to 0.05 mM) [Nithianantham 2018]
Molecular weight in Caenorhabditis elegans: 60000 Da (catalytic ATPase domain) [Ribbeck 2006]; 80000 Da (non-catalytic domain) [Ribbeck 2006]; 50000 Da (SPAS-1S, consists of eight exons, determined by SDS-PAGE and Western blotting) [Matsushita-Ishiodori 2007]; 57000 Da (SPAS-1L, consists of nine exons, determined by SDS-PAGE and Western blotting) [Matsushita-Ishiodori 2007]; 52000 Da (1 * 52000, SDS-PAGE, when low concentrations of SPAS-1 (below 0.55 mg/ml) are analyzed, stable hexamers are not formed, rather it shows a broad elution profile over monomer to hexamer, even in the presence of ATP) [Matsushita-Ishiodori 2009]
pH optimum in Caenorhabditis elegans: 8.8 (assay at) [Matsushita-Ishiodori 2009]
Temperature optimum in Caenorhabditis elegans: 37 °C (assay at) [Matsushita-Ishiodori 2009]
Thermal stability in Caenorhabditis elegans: 47 °C (the melting temperature Tm is estimated from the denaturation curve) [Matsushita-Ishiodori 2009]
Crystal structure in Caenorhabditis elegans: secondary structure analyzed by circular dichroism (CD) spectrum. SPAS-1 retains a high degree of alpha-helical structure [Matsushita-Ishiodori 2009]; hanging-drop method at 20°C, crystal structure of MEI-1 AAA ATPase in the ADP-bound state reveals a pseudo-hexameric left-handed spiral assembly [Nithianantham 2018]
Cloning in Caenorhabditis elegans: Mei-1 and Mei-2 cloned and coexpressed in HeLa cells [Quarmby 2000]; into the TOPO TA cloning vector, into the plasmid pPD49.26 [Matsushita-Ishiodori 2007]; SPAS-1 protein (451 amino acid reisdues) is produced as an N-terminally His6-tagged recombinant protein, expressed in Escherichia coli BL21(DE3) [Matsushita-Ishiodori 2009]; expressed in Escherichia coli BL21(DE3), FLAG tagged versions expressed in HEK293 cells [Onitake 2012]; recombinant expression of untagged short isoform of MEI-1 subunit, coexpression with MBP-TEV-tagged MEI-2 subunit, in Escherichia coli [McNally 2014]; expression in Escherichia coli BL21 (DE3) [Joly 2016]; expression of the selenomethionine-substituted (Se-MEI-1/MEI-2) katanin complex in Escherichia coli BL21 [Nithianantham 2018]
Purification in Caenorhabditis elegans: 90% pure after Ni2+-NTA agarose, analyzed by SDS-PAGE [Matsushita-Ishiodori 2009]; recombinant untagged short isoform of MEI-1 subunit and MBP-TEV-tagged MEI-2 subunit from Escherichia coli by amylose affinity chromatography, eluted with TEV protease [McNally 2014]
Names used in Caenorhabditis elegans: mei-1 [Hartman 1998, McNally 1998, Quarmby 2000, Yang 2003, Nithianantham 2018]; katanin [Srayko 2006, Ribbeck 2006, Lu 2004, McNally 2014, Joly 2016]; MEI-1/MEI-2 complex [Lu 2004]; MEI-1/MEI-2 katanin complex [Lu 2004]; microtubule-severing complex katanin [Lu 2004]; microtubule-severing complex MEI-1/MEI-2 katanin [Lu 2004]; SPAS-1 [Matsushita-Ishiodori 2007]; spastin [Matsushita-Ishiodori 2007, Onitake 2012]; SPAS-1 (spastin homologue) [Matsushita-Ishiodori 2009, Onitake 2012]

Protein in Rattus norvegicus: studied in [Ahmad 1999, Yu 2005, Qiang 2006, Solowska 2008, Yu 2008]; Katna1 (Q6E0V2) (P60 katanin, enzyme expression changes during development of the nervous system and correlates with axonal growth) [Karabay 2004]; Katna1 (Q6E0V2) (katanin p60 ATPase-containing subunit A1; gene Katna1) [Matsuo 2013]
Reaction and mechanism in Rattus norvegicus: n ATP + n H2O + a microtubule = n ADP + n phosphate + (n+1) alpha/beta tubulin heterodimers (another member of the AAA-ATPase family, active in splitting microtubules into tubulin dimers in the centrosome) [Ahmad 1999]
Natural substrates and products in Rattus norvegicus: ATP + H2O -> ADP + phosphate [Ahmad 1999, Qiang 2006, Matsuo 2013]; GTP + H2O -> GDP + phosphate [Ahmad 1999]; katanin p60 destabilizes microtubules at the central spindle and the midbody [Matsuo 2013]
Metals and ions in Rattus norvegicus: Mg2+ (required) [Matsuo 2013]
Activators (+) in Rattus norvegicus: high levels of P60-katanin during development [Solowska 2008]; overexpression of katanin results in 12% loss of microtubule mass, low degradation of microtubule array in katanin-overexpressing neurons [Yu 2008]; overexpression of spastin result in 30% loss of microtubule mass, increase in axonal branching in spastin-overexpressing neurons, degrade of microtubule array in spastin-overexpressing neurons [Yu 2008]
Inhibitors (-) in Rattus norvegicus: dramatically plunge of P60-katanin levels in adult; slightly decline of spastin levels in adult [Solowska 2008]; slowed development, shorter axons and fewer axonal branches in spastin-depleted neurons [Yu 2008]; protein tau affords protection of microtubules in katanin-overexpressing neurons [Yu 2008]; Tau affords some protection of microtubules in spastin-overexpressing neurons [Yu 2008]
Function in Rattus norvegicus: evolution (the enzyme is a member of a family of AAA+ ATPases (ATPase associated with various cellular activities)) [Matsuo 2013]; malfunction (inhibition of katanin p60 results in incomplete cytokinesis by regression and thus caused the appearance of binucleate cells) [Matsuo 2013]; physiological function (katanin is a microtubule-severing protein comprised of an AAA+ ATPase subunit and an accessory subunit designated as p60 and p80, respectively. Katanin p60 (ATPase-containing) subunit A1 does not bind with p80 at the midzone or midbody, and localization depends on microtubules. At the central spindle and the midbody, no microtubule growth plus termini are seen with katanin p60, and microtubule density is inversely correlated with katanin p60 density in the region of katanin p60 localization that seems to lead to microtubule destabilization at the midbody. Katanin p60 contributes to microtubule instability at the midzone and midbody and facilitates cytokinesis in rat cells, microtubule destabilization function of katanin p60 at the midzone and the midbody during cell division contributing to accurate cytokinesis) [Matsuo 2013]
Localisation in Rattus norvegicus: cytoplasm [Ahmad 1999]; microtubule (katanin p60 is bundled with microtubules by contractility of the contractile ring and distributed in a microtubule-dependent manner. Katanin p60 localization is restricted in the area of non-growing microtubules during cytokinesis) [Matsuo 2013]; katanin p60 is localized to both the spindle pole and midbody during mitosis. Localized at the midzone to midbody from anaphase to cytokinesis, the enzyme shows a ring-shaped distribution in the gap between the inside of the contractile ring and the central spindle bundle in telophase. Katanin p60 does not bind with p80 at the midzone or midbody, and localization depends on microtubules. Midbody localization of katanin is dependent on central spindle structure, while Katanin p60 localization in the central spindle is not dependent on contractile ring activity [Matsuo 2013]
Source tissue in Rattus norvegicus: egg [Ahmad 1999]; brain [Karabay 2004]; cerebral cortex [Yu 2005, Solowska 2008]; heart [Yu 2005, Solowska 2008]; hippocampus [Yu 2005, Solowska 2008]; neuron [Yu 2005]; fibroblast (RFL6) [Qiang 2006]; neuron (hippocampal neurons) [Qiang 2006]; cerebral cortical neuron [Solowska 2008]; fibroblast [Solowska 2008, Yu 2008]; fibroblast (RFL-6 cell) [Solowska 2008]; heart (lower levels of spastin expression compared with neuronal tissues) [Solowska 2008]; RFL-6 cell [Solowska 2008, Yu 2008]; spinal cord [Solowska 2008]; hippocampal cell line [Yu 2008]; FAA-HTC1 cell [Matsuo 2013]; hepatocellular carcinoma cell [Matsuo 2013]; liver [Matsuo 2013]
Variants in Rattus norvegicus: expression of a dominant-negative enzyme construct inhibits microtubule severing and is deleterious to axonal growth. Overexpression of wild-type enzyme results in excess microtubule severing and is also deleterious to axonal growth in some of the neurons [Karabay 2004]; con80 (cloned cDNA encoding 244 C-terminal P80 amino acids) [Yu 2005]
Subunits in Rattus norvegicus: dimer (1 * 80000 + 1 * 60000, SDS-PAGE) [Ahmad 1999]; x * 60000, SDS-PAGE [Karabay 2004]; heterodimer (p60 and p80 subunit) [Yu 2005]; heterodimer (P60-katanin severs microtubules, P80-katanin targets a portion of the katanin to the centrosome) [Qiang 2006]; x * 55000, recombinant katanin p60 subunit, SDS-PAGE [Matsuo 2013]
Molecular weight in Rattus norvegicus: 60000 Da (1 * 80000 + 1 * 60000, SDS-PAGE) [Ahmad 1999]; 80000 Da (1 * 80000 + 1 * 60000, SDS-PAGE) [Ahmad 1999]; 60000 Da (x * 60000, SDS-PAGE) [Karabay 2004]; 60000 Da (Western blotting, isoform M85) [Solowska 2008]; 68000 Da (Western blotting, isoform M1) [Solowska 2008]; 55000 Da (x * 55000, recombinant katanin p60 subunit, SDS-PAGE) [Matsuo 2013]
Cloning in Rattus norvegicus: cDNA in TA cloning vector for sequencing, for expression in cultured neurons or fibroblasts in pEGFP and pCMV-Tag vector [Yu 2005]; gene Katna1, cloning of the enzyme katanin p60 subunit from rat liver, recombinant expression of His-tagged protein in Escherichia coli strain BL21(DE3) pLysS [Matsuo 2013]
Purification in Rattus norvegicus: recombinant His-tagged katanin p60 subunit from Escherichia coli strain BL21(DE3) pLysS by nickel affinity chromatography to over 95% purity [Matsuo 2013]
Application in Rattus norvegicus: medicine (tauopathies) [Qiang 2006]
Names used in Rattus norvegicus: katanin [Yu 2005, Qiang 2006]; microtubule-severing protein [Yu 2005]; P60-katanin [Solowska 2008]; spastin (isoform M1 and isoform M85) [Solowska 2008]; kananin [Yu 2008]; P60-kananin [Yu 2008]; spastin isoform M85 [Yu 2008]; katanin p60 [Matsuo 2013]; katanin p60 ATPase-containing subunit A1 [Matsuo 2013]

Protein in Arabidopsis thaliana: AAA1 (Q9SEX2) [Stoppin-Mellet 2002, Stoppin-Mellet 2007, Luptovciak 2017, Abu-Abied 2015]; studied in [Stoppin-Mellet 2006]
Natural substrates and products in Arabidopsis thaliana: ATP + H2O -> ADP + phosphate [Stoppin-Mellet 2006]; ATP + H2O => ADP + phosphate [Stoppin-Mellet 2007]
Substrates and products in Arabidopsis thaliana: ATP + H2O -> ADP + phosphate (ATP hydrolysis is accompanied by microtubule disassembly) [Stoppin-Mellet 2002]
Activators (+) in Arabidopsis thaliana: tubulin (at 0.001 mM, up to 6fold stimulation of ATPase activity) [Stoppin-Mellet 2002]; microtubule [Stoppin-Mellet 2007]
Inhibitors (-) in Arabidopsis thaliana: tubulin (stimulation up to 0.001 mM, inhibition above) [Stoppin-Mellet 2002]
Function in Arabidopsis thaliana: malfunction (KATANIN 1 mutants, fra2, lue1 and ktn1-2 collectively display lower fertility and seed set in Arabidopsis. The lower fertility and seed set rates of fra2, lue1 and ktn1-2 mutants are correlated to abnormalities in the development of embryo proper and seed) [Luptovciak 2017]; physiological function (the enzyme fulfills a major regulatory mechanism of dynamic microtubule turnover in eukaryotes. It is essential for embryogenesis and seed formation in Arabidopsis) [Luptovciak 2017]; physiological function (reduction in KATANIN expression inhibits formation of adventitious roots and indirectly influences the specific expression of some microtubule-associated proteins) [Abu-Abied 2015]
Expression in Arabidopsis thaliana: down-regulated (reduction in KATANIN expression inhibits formation of adventitious roots and indirectly influences the specific expression of some microtubule-associated proteins) [Abu-Abied 2015]
Localisation in Arabidopsis thaliana: cell cortex [Stoppin-Mellet 2006]
Source tissue in Arabidopsis thaliana: epidermal cell [Stoppin-Mellet 2006]; stoma [Stoppin-Mellet 2006]
Subunits in Arabidopsis thaliana: x * 62000, recombinant protein with His6-tag [Stoppin-Mellet 2002]; heterodimer (katanin consists of the p60 and p80 subunit) [Stoppin-Mellet 2006]; monomer (Arabidopsis thaliana katanin small subunit, AtKSS, is the p60 homolog in plants, a putative p80 homolog is decribed elsewhere) [Stoppin-Mellet 2006]; heterodimer (katanin is a heterodimer composed of a catalytic subunit that hydrolyses ATP to sever microtubules, and a regulatory subunit involved in subcellular targeting) [Stoppin-Mellet 2007]; data suggest that AtKSS oligomerizes into a ring-shaped oligomer, and that the microtubule-binding domain is involved in the oligomerization process, the addition of two trimers to form a hexamer is proposed [Stoppin-Mellet 2007]
Molecular weight in Arabidopsis thaliana: 62000 Da (x * 62000, recombinant protein with His6-tag) [Stoppin-Mellet 2002]; 85000 Da (fusion protein: p60 plant homolog-RFP, SDS-PAGE, Western blot) [Stoppin-Mellet 2006]; 28000 Da (GST-AtKSS1, determined by SDS-PAGE) [Stoppin-Mellet 2007]; 46000 Da (GST-AtKSS2, determined by SDS-PAGE) [Stoppin-Mellet 2007]; 50000 Da (GST-AtKSS12, determined by SDS-PAGE) [Stoppin-Mellet 2007]; 60000 Da (catalytic subunit p60) [Stoppin-Mellet 2007]; 62000 Da (GST-AtKSS3, determined by SDS-PAGE) [Stoppin-Mellet 2007]; 66000 Da (GST-AtKSS13, determined by SDS-PAGE) [Stoppin-Mellet 2007]; 80000 Da (regulatory subunit p80) [Stoppin-Mellet 2007]; 82000 Da (GST-AtKSS23, determined by SDS-PAGE) [Stoppin-Mellet 2007]
pH optimum in Arabidopsis thaliana: 6.9 (ATPase activity assay) [Stoppin-Mellet 2007]
Cloning in Arabidopsis thaliana: pBSK vector for subcloning of the PCR products, pACN and pbinSRN for generating plasmids coding for fusion constructs of the target protein [Stoppin-Mellet 2006]; three domains of AtKSS are defined, AtKSS1, aa 1-34, AtKSS2, aa 35-210, AtKSS3, the ATPase domain, aa 211-523, in addition, combinations are defined, AtKKS12 and AtKKS23, AtKSS1,2,3,12,and 23 are cloned into pGEX-4T-1 and pOL-LT plasmids [Stoppin-Mellet 2007]
Purification in Arabidopsis thaliana: using a glutathione Sepharose 4B column [Stoppin-Mellet 2007]
Names used in Arabidopsis thaliana: Arabidopsis thaliana katanin small subunit (AtKSS, p60 homolog in plants) [Stoppin-Mellet 2006]; katanin [Stoppin-Mellet 2006, Stoppin-Mellet 2007, Abu-Abied 2015]; plant microtubule-severing protein [Stoppin-Mellet 2006]; AtKSS (katanin catalytic subunit, microtubule-stimulated ATPase activity) [Stoppin-Mellet 2007]; KATANIN 1 [Luptovciak 2017]; microtubule severing protein [Luptovciak 2017]

Protein in Drosophila melanogaster: studied in [Roll-Mecak 2005, Zhang 2011]; spas (Q8I0P1) [Roll-Mecak 2008]; Kat60 (Q9VN89) [Grode 2015]
Reaction and mechanism in Drosophila melanogaster: n ATP + n H2O + a microtubule = n ADP + n phosphate + (n+1) alpha/beta tubulin heterodimers (Dm-Kat60 severs and depolymerizes microtubules from their ends) [Zhang 2011]
Natural substrates and products in Drosophila melanogaster: ATP + H2O -> ADP + phosphate [Roll-Mecak 2005]; ATP + H2O => ADP + phosphate [Roll-Mecak 2008]; ATP + H2O + microtubule -> ADP + phosphate + alpha/beta tubulin heterodimers [Grode 2015]
Substrates and products in Drosophila melanogaster: ATP + H2O -> ADP + phosphate (recombinant Dm-Kat60 robustly severs taxol-stabilized microtubules in the presence of ATP. This reacton is inhibited when ATP is depleted with hexokinase and glucose or replaced with the non-hydrolysable ATP analogue 5'-adenylyl-beta-gamma-imidotriphosphate AMPPMP) [Zhang 2011]; ATP + H2O + microtubule -> ADP + phosphate + alpha/beta tubulin heterodimers (the microtubule-interacting and trafficking (MIT) domain and adjacent linker region of the Drosophila katanin catalytic subunit Kat60 cooperate to regulate microtubule severing in two distinct ways. First, the MIT domain and linker region of Kat60 decrease its abundance by enhancing its proteasome-dependent degradation. The Drosophila katanin regulatory subunit Kat80, which is required to stabilize Kat60 in cells, conversely reduces the proteasome-dependent degradation of Kat60. Second, the MIT domain and linker region of Kat60 augment its microtubule-disassembly activity by enhancing its association with microtubules) [Grode 2015]
kcat in Drosophila melanogaster: 0.35 s-1 for ATP (mutant D655N) [Roll-Mecak 2005]; 1.1 s-1 for ATP (mutant S462C) [Roll-Mecak 2005]; 1.8 s-1 for ATP (wild type, deltaTM) [Roll-Mecak 2005]
Function in Drosophila melanogaster: malfunction (cells overexpressing Kat60 display a disorganized array of fragmented microtubules and the overall length of microtubules appears to decrease with increasing levels of Kat60. Depletion of catalytic subunit Kat60 and regulatory subunit Kat80 causes minimal perturbation of steady-state alpha-tubulin levels in cells) [Grode 2015]
Expression in Drosophila melanogaster: up-regulated (cells induced to express the catalytic subunit Kat60 have reduced levels of alpha-tubulin compared to control cells) [Grode 2015]
Localisation in Drosophila melanogaster: cytoplasm [Roll-Mecak 2005]; cell cortex (Dm-Kat60 concentrates at the cell cortex of S2 Drosophila cells during interphase, where it suppresses the polymerization of microtubule plus-ends) [Zhang 2011]; Dm-Kat60 also generally co-localizes with cortical actin. Cortical localization od Dm-Kat60 occurs indepently of microtubules, as it persists following microtubule depolymerization with colchicine [Zhang 2011]; Dm-Kat60 also localizes at the leading edge of migratory D17 Drosophila cells and negatively regulates multiple parameters of their motility [Zhang 2011]
Source tissue in Drosophila melanogaster: S2 cell [Roll-Mecak 2005]; Drosophila D17 cell [Zhang 2011]; SCHNEIDER-2 cell (S2 cell) [Zhang 2011]
Variants in Drosophila melanogaster: D655N (disease mutation) [Roll-Mecak 2005]; E542A (disease mutation, Walker B motif) [Roll-Mecak 2005]; K488R (disease mutation, Walker A motif) [Roll-Mecak 2005]; deltaTM D-spastin-GFP: construct lacking the transmembrane-containing N-terminus, diffusely distributed in the cytoplasm, fully active for disassembling cytoplasmatic microtubules. TM+MIT: construct lacking the AAA domain, do not affect the microtubule cytoskeleton. MIT: MIT domain alone, diffusely distributed and do not disassemble microtubules. AAA: AAA domain alone, diffusely distributed and do not disassemble microtubules. [Roll-Mecak 2005]; S462C (disease mutation) [Roll-Mecak 2005]
Subunits in Drosophila melanogaster: hexamer [Roll-Mecak 2008]
Crystal structure in Drosophila melanogaster: the X-ray structure of the nucleotide-free, monomeric AAA domain of Drosophila melanogaster spastin, residues 464-758, is solved at a resolution of 2.7 A [Roll-Mecak 2008]
Cloning in Drosophila melanogaster: D-spastin-GFP for localization studies [Roll-Mecak 2005]; baculovirus-expressed [Zhang 2011]; overexpression of the catalytic subunit Kat60 in Drosophila S2 cells [Grode 2015]
Purification in Drosophila melanogaster: baculovirus-expressed, recombinant DM-Kat60 [Zhang 2011]
Application in Drosophila melanogaster: medicine (hereditary spastic paraplegias (HSPs) are most commonly caused by mutations in the spastin gene) [Roll-Mecak 2005]; medicine (the analysis provides insights into the structural defects in spastin that arise from mutations identified in hereditary paraplegia patients) [Roll-Mecak 2008]
Names used in Drosophila melanogaster: D-spastin (Drosophila homolog of spastin) [Roll-Mecak 2005]; spastin [Roll-Mecak 2005, Roll-Mecak 2008]; Dm-Kat60 [Zhang 2011]; Drosophila katanin Dm-Kat60 [Zhang 2011]; katanin [Zhang 2011, Grode 2015]; Kat60 [Grode 2015]

References:
[Hartman 1998] Hartman, J.J.; Mahr, J.; McNally, K.; Okawa, K.; Iwamatsu, A.; Thomas, S.; Cheesman, S.; Heuser, J.; Vale, R.D.; McNally, F.J. Katanin, a microtubule-severing protein, is a novel AAA ATPase that targets to the centrosome using a WD40-containing subunit (1998), Cell, 93, 277-287.
[McNally 1998] McNally, F.J.; Thomas, S. Katanin is responsible for the M-phase microtubule-severing activity in Xenopus eggs (1998), Mol. Biol., 9, 1847-1861.
[Ahmad 1999] Ahmad, F.J.; Yu, W.; McNally, F.J.; Baas, P.W. An essential role for katanin in severing microtubules in the neuron (1999), J. Cell Biol., 145, 305-315.
[Quarmby 2000] Quarmby, L. Cellular Samurai: katanin and the severing of microtubules (2000), J. Cell Sci., 113, 2821-2827.
[Stoppin-Mellet 2002] Stoppin-Mellet, V.; Gaillard, J.; Vantard, M. Functional evidence for in vitro microtubule severing by the plant katanin homologue (2002), Biochem. J., 365, 337-342.
[Yang 2003] Yang, H.Y.; McNally, K.; McNally, F.J. MEI-1/katanin is required for translocation of the meiosis I spindle to the oocyte cortex in C. elegans (2003), Dev. Biol., 260, 245-259.
[Karabay 2004] Karabay, A.; Yu, W.; Solowska, J.M.; Baird, D.H.; Baas, P.W. Axonal growth is sensitive to the levels of katanin, a protein that severs microtubules (2004), J. Neurosci., 24, 5778-5788.
[Roll-Mecak 2005] Roll-Mecak, A.; Vale, R.D. The Drosophila homologue of the hereditary spastic paraplegia protein, spastin, severs and disassembles microtubules (2005), Curr. Biol., 15, 650-655.
[Srayko 2006] Srayko, M.; Otoole, E.T.; Hyman, A.A.; Mueller-Reichert, T. Katanin disrupts the microtubule lattice and increases polymer number in C. elegans meiosis (2006), Curr. Biol., 16, 1944-1949.
[Ribbeck 2006] Ribbeck, K.; Mitchison, T.J. Meiotic spindle: sculpted by severing (2006), Curr. Biol., 16, R923-R925.
[Yu 2005] Yu, W.; Solowska, J.M.; Qiang, L.; Karabay, A.; Baird, D.; Baas, P.W. Regulation of microtubule severing by katanin subunits during neuronal development (2005), J. Neurosci., 25, 5573-5583.
[Qiang 2006] Qiang, L.; Yu, W.; Andreadis, A.; Luo, M.; Baas, P.W. Tau protects microtubules in the axon from severing by katanin (2006), J. Neurosci., 26, 3120-3129.
[Lu 2004] Lu, C.; Srayko, M.; Mains, P.E. The Caenorhabditis elegans microtubule-severing complex MEI-1/MEI-2 katanin interacts differently with two superficially redundant beta-tubulin isotypes (2004), Mol. Biol. Cell, 15, 142-150.
[Stoppin-Mellet 2006] Stoppin-Mellet, V.; Gaillard, J.; Vantard, M. Katanins severing activity favors bundling of cortical microtubules in plants (2006), Plant J., 46, 1009-1017.
[Matsushita-Ishiodori 2007] Matsushita-Ishiodori, Y.; Yamanaka, K.; Ogura, T. The C. elegans homologue of the spastic paraplegia protein, spastin, disassembles microtubules (2007), Biochem. Biophys. Res. Commun., 359, 157-162.
[Roll-Mecak 2008] Roll-Mecak, A.; Vale, R.D. Structural basis of microtubule severing by the hereditary spastic paraplegia protein spastin (2008), Nature, 451, 363-367.
[Stoppin-Mellet 2007] Stoppin-Mellet, V.; Gaillard, J.; Timmers, T.; Neumann, E.; Conway, J.; Vantard, M. Arabidopsis katanin binds microtubules using a multimeric microtubule-binding domain (2007), Plant Physiol. Biochem., 45, 867-877.
[Solowska 2008] Solowska, J.M.; Morfini, G.; Falnikar, A.; Himes, B.T.; Brady, S.T.; Huang, D.; Baas, P.W. Quantitative and functional analyses of spastin in the nervous system: implications for hereditary spastic paraplegia (2008), J. Neurosci., 28, 2147-2157.
[Yu 2008] Yu, W.; Qiang, L.; Solowska, J.M.; Karabay, A.; Korulu, S.; Baas, P.W. The microtubule-severing proteins spastin and katanin participate differently in the formation of axonal branches (2008), Mol. Biol. Cell, 19, 1485-1498.
[Matsushita-Ishiodori 2009] Matsushita-Ishiodori, Y.; Yamanaka, K.; Hashimoto, H.; Esaki, M.; Ogura, T. Conserved aromatic and basic amino acid residues in the pore region of Caenorhabditis elegans spastin play critical roles in microtubule severing (2009), Genes Cells, 14, 925-940.
[Zhang 2011] Zhang, D.; Grode, K.D.; Stewman, S.F.; Diaz-Valencia, J.D.; Liebling, E.; Rath, U.; Riera, T.; Currie, J.D.; Buster, D.W.; Asenjo, A.B.; Sosa, H.J.; Ross, J.L.; Ma, A.; Rogers, S.L.; Sharp, D.J. Drosophila katanin is a microtubule depolymerase that regulates cortical-microtubule plus-end interactions and cell migration (2011), Nat. Cell Biol., 13, 361-369.
[Onitake 2012] Onitake, A.; Matsushita-Ishiodori, Y.; Johjima, A.; Esaki, M.; Ogura, T.; Yamanaka, K. The C-terminal alpha-helix of SPAS-1, a Caenorhabditis elegans spastin homologue, is crucial for microtubule severing (2012), J. Struct. Biol., 179, 138-142.
[McNally 2014] McNally, K.; Berg, E.; Cortes, D.B.; Hernandez, V.; Mains, P.E.; McNally, F.J. Katanin maintains meiotic metaphase chromosome alignment and spindle structure in vivo and has multiple effects on microtubules in vitro (2014), Mol. Biol. Cell, 25, 1037-1049.
[Matsuo 2013] Matsuo, M.; Shimodaira, T.; Kasama, T.; Hata, Y.; Echigo, A.; Okabe, M.; Arai, K.; Makino, Y.; Niwa, S.; Saya, H.; Kishimoto, T. Katanin p60 contributes to microtubule instability around the midbody and facilitates cytokinesis in rat cells (2013), PLoS ONE, 8, e80392.
[Joly 2016] Joly, N.; Martino, L.; Gigant, E.; Dumont, J.; Pintard, L. Microtubule-severing activity of the AAA+ ATPase Katanin is essential for female meiotic spindle assembly (2016), Development, 143, 3604-3614 .
[Luptovciak 2017] Luptovciak, I.; Samakovli, D.; Komis, G.; Samaj, J. KATANIN 1 is essential for embryogenesis and seed formation in Arabidopsis (2017), Front. Plant Sci., 8, 728 .
[Nithianantham 2018] Nithianantham, S.; McNally, F.J.; Al-Bassam, J. Structural basis for disassembly of katanin heterododecamers (2018), J. Biol. Chem., 293, 10590-10605 .
[Grode 2015] Grode, K.D.; Rogers, S.L. The non-catalytic domains of Drosophila katanin regulate its abundance and microtubule-disassembly activity (2015), PLoS ONE, 10, e0123912 .
[Abu-Abied 2015] Abu-Abied, M.; Mordehaev, I.; Sunil Kumar, G.B.; Ophir, R.; Wasteneys, G.O.; Sadot, E. Analysis of microtubule-associated-proteins during IBA-mediated adventitious root induction reveals KATANIN dependent and independent aterations of expression patterns (2015), PLoS ONE, 10, e0143828 .